A KEGG ortholog group

## Reactions catalysed
  Triacylglycerol + H2O <=> 1,2-Diacyl-sn-glycerol + Fatty acid (R02250)
  1,2-Diacyl-sn-glycerol + H2O <=> 1-Acylglycerol + Fatty acid (R02687)

## Pathways
  Glycerolipid metabolism (map00561)
  Metabolic pathways (map01100)
  Biosynthesis of secondary metabolites (map01110)
  Cholesterol metabolism (map04979)

## Modules
  Acylglycerol degradation (M00098)

## Functional classification
  Enzymes > 3. Hydrolases > 3.1  Acting on ester bonds > 3.1.1  Carboxylic-ester hydrolases > 3.1.1.3  triacylglycerol lipase

The ortholog described above: endothelial lipase
KEGG ortholog K22284
Symbol: LIPG
EC: 3.1.1.3

## Genes in model organisms
  Homo sapiens (human): LIPG
  Mus musculus (house mouse): Lipg
  Rattus norvegicus (rat): Lipg
  Danio rerio (zebrafish): lipg

## Cross-references
  GO: 0004806

## References
  Jaye M et al. A novel endothelial-derived lipase that modulates HDL metabolism. Nat Genet 21:424-8 (1999) doi:10.1038/7766
